Automatic matches of the figure's words to Homo sapiens gene names (unchecked): KEAP1, GSDMD, NLRP3

Caption: PLD improves mitochondrial damage by activating the Nrf2/HO-1 antioxidant signaling pathway, reducing ROS production, and inhibiting the activation of NLRP3 inflammasome, thereby inhibiting pyroptosis and the inflammatory damage in HNEpCs of patients with CRS
Paper: Platycodon D protects human nasal epithelial cells from pyroptosis through the Nrf2/HO-1/ROS signaling cascade in chronic rhinosinusitis. Ruizhi Wang, et al. Chin Med. 2024;19(NA). PMC10910709, F9
Pathway figure: Platycodon D protects human nasal epithelial cells from pyroptosis through the Nrf2/HO-1/ROS signaling cascade in chronic rhinosinusitis
